# Indocyanine green acid form Drug Metabolism (SMP0130870)

Organism: Homo sapiens
Category: Metabolite Pathway / Metabolic

## Proteins
Solute carrier organic anion transporter family member 1B1 (SLCO1B1, Q9Y6L6)

## Compounds and other labels in the diagram
Liver

## Summary
Indocyanine green acid form is a drug that is not metabolized by the human body as determined by current research and biotransformer analysis. Indocyanine green acid form passes through the liver and is then excreted from the body mainly through the kidney.

## References
PMID 29126136, PMID 10358072, PMID 10601278, PMID 10644574